A human disease entry

Pathogens
* Enterobacteriaceae
* Pseudomonas
* Acinetobacter

The disease described above: Carbapenem-resistant bacterial infection
KEGG disease H01422
Category: Bacterial infectious disease

Carbapenems are a class of beta-lactam antibiotics often used as the last resort treatment for severe bacterial infections. Thus, the appearance of carbapenem resistance caused by acquisition of carbapenem-hydrolyzing beta-lactamases (carbapenemases), especially among Enterobacteriaceae, Pseudomonas and Acinetobacter, is considered as a global health threat.

Subgroups
* Carbapenem-resistant Enterobacteriaceae (CRE) infection
* Carbapenem-resistant Pseudomonas aeruginosa infection
* Carbapenem-resistant Acinetobacter baumannii infection

Classification
* Human diseases in ICD-11 classification > 21 Symptoms, signs or clinical findings, not elsewhere classified > General symptoms, signs or clinical findings > Finding of microorganism resistant to antimicrobial drugs > MG50  Finding of gram negative bacteria resistant to antimicrobial drugs
* Genome-based classification of infectious diseases > Bacterial infections > Infections caused by bacteria
* Infectious diseases by law in Japan [br08406.html]

Cross-references
* ICD-11: MG50.02 MG50.24 MG50.92 MG50.A0 MG50.C0

References
* Nordmann P. Carbapenemase-producing Enterobacteriaceae: overview of a major public health challenge. Med Mal Infect 44:51-6 (2014) doi:10.1016/j.medmal.2013.11.007
* Papp-Wallace KM et al. Carbapenems: past, present, and future. Antimicrob Agents Chemother 55:4943-60 (2011) doi:10.1128/AAC.00296-11
